The Acyclic αγα-Tripeptide with Fluorinated-Furanoid Sugar Framework (ATFFF) Family (TC 1.D.172)

Transporter Classification Database family. Class 1: Channels/Pores; subclass 1.D: Non-Ribosomally Synthesized Channels.

The Acyclic αγα-Tripeptide with Fluorinated-Furanoid Sugar Framework (ATFFF) Family Acyclic αγα-tripeptides derived from fluorinated-furanoid sugar amino acid frameworks act as reverse-turn inducers with a U-shaped conformation, whereas the corresponding nonfluorinated αγα-tripeptides show random peptide conformations (Roy et al. 2015). NMR studies showed the presence of bifurcated weak intramolecular hydrogen bonding (F···HN) and N+···Fδ- charge-dipole attraction compel the amide carbonyl groups to orient antiperiplanar to the C-F bond, thus, demonstrating the role of the fluorine substituent in stabilizing the U-shaped conformation. U-shaped tripeptide self-assembly is stabilized by the intermolecular hydrogen bonding between C═O···HN with antiparallel orientation. The morphological analysis by FE-SEM, on solid samples, showed arrangement of fibers into nanorods. The antiparallel self-assembled pore of the fluorinated tripeptides illustrates the selective ion-transport activity (Roy et al. 2015). These systems were reviewed by Malla et al. 2021.